# NagR regulon

Organism: Alteromonadales bacterium TW-7
Source: RegPrecise 3
Regulator type: Transcription factor
Regulation mode: repressor
Size: 8 genes in 3 operons
Method: comparative genomics reconstruction; positions are relative to the first gene's start codon

Regulated operons:
Operon pckA
  Sites: GATGATACCGGTGTCATA at -202 (score 5.1); AATGACACCGGTATCATT at -171 (score 5.6)
  pckA (ATW7_17462): Phosphoenolpyruvate carboxykinase [ATP] (EC 4.1.1.49)
Operon nagK-nagB2-nagA-nagP
  Site: AATGACAACGCTGTCATT at -103 (score 6.4)
  nagK (ATW7_01315): N-acetylglucosamine kinase of eukaryotic type (EC 2.7.1.59)
  nagB2 (ATW7_01320): Glucosamine-6-phosphate deaminase [isomerizing], alternative (EC 3.5.99.6)
  nagA (ATW7_01325): N-acetylglucosamine-6-phosphate deacetylase (EC 3.5.1.25)
  nagP (ATW7_01330): N-acetyl glucosamine transporter, NagP
Operon omp_nag-ATW7_01305-hex
  Site: AATGACAACGCTGTCATG at -130 (score 6.2)
  omp_nag (ATW7_01300): N-acetylglucosamine-regulated TonB-dependent outer membrane receptor
  ATW7_01305: Pass1-related protein
  hex (ATW7_01310): Beta-hexosaminidase (EC 3.2.1.52)

Biological process: N-acetylglucosamine utilization
Effector: N-acetylglucosamine
Regulator family: LacI
Regulator locus tag: ATW7_01295
Regulog: NagR - Alteromonadales
